OST3, Ost3p (Saccharomyces cerevisiae S288c)

Lipid-related gene in the LIPID MAPS Proteome Database (LMP007406). Gene ID 854252. UniProt P48439.

Synonyms: -
EC Number: 2.4.99.18
Catalytic Activity: Dolichyl diphosphooligosaccharide + [protein]- L-asparagine = dolichyl diphosphate + a glycoprotein with the oligosaccharide chain attached by N-beta-D-glycosyl linkage to a protein L-asparagine.
Function: Essential subunit of the N-oligosaccharyl transferase (OST) complex which catalyzes the transfer of a high mannose oligosaccharide from a lipid-linked oligosaccharide donor to an asparagine residue within an Asn-X-Ser/Thr consensus motif in nascent polypeptide chains. N-glycosylation occurs cotranslationally and the complex associates with the Sec61 complex at the channel-forming translocon complex that mediates protein translocation across the endoplasmic reticulum (ER). All subunits are required for a maximal enzyme activity.
Pathway: Protein modification; protein glycosylation.
Similarity: Belongs to the OST3/OST6 family
Similarity: Belongs to the OST3/OST6 family. {ECO:0000305}.
Similarity: Contains 1 thioredoxin domain
Similarity: Contains 1 thioredoxin domain. {ECO:0000305}.
Subcellular Location: Endoplasmic reticulum membrane {ECO:0000250}; Multi-pass membrane protein .
Subcellular Location: Endoplasmic reticulum membrane {ECO:0000250}; Multi-pass membrane protein {ECO:0000250}.
Subunit: Component of the oligosaccharyltransferase (OST) complex, which appears to exist in two assemblies comprising OST1, OST2, OST4, OST5, STT3, SWP1, WPB1, and either OST3 or OST6. OST3, OST4 and STT3 probably form a subcomplex. May interact directly with OST1, OST2, OST4 and STT3. {ECO:0000269 PubMed:8175708, ECO:0000269 PubMed:9405463}.
KEGG pathways: Metabolic pathways; N-Glycan biosynthesis; N-glycosylation by oligosaccharyltransferase; Protein processing in endoplasmic reticulum; Various types of N-glycan biosynthesis
GO function: dolichyl-diphosphooligosaccharide-protein glycotransferase activity (IMP)
GO process: protein complex assembly (IMP); protein glycosylation (IMP); protein N-linked glycosylation (IPI); protein O-linked mannosylation (IGI)
GO component: integral component of membrane (IMP); oligosaccharyltransferase complex (IPI)
Domains: Magnesium transporter protein 1; Oligosaccharyl transferase complex, subunit OST3/OST6